Pathway figure: HSPs and double strand break repair
Paper: Heat shock proteins and DNA repair mechanisms: an updated overview. Mayra L. Sottile, et al. Cell Stress Chaperones. 2018 May;23(3):303-315. PMC5904076, F6
Candidate Homo sapiens genes, from OCR of the figure and alias matching: HSPB1, BRCA1, BRCA2, RAD51, HSF1, PCNA, POLL, POLI, XRCC4, LIG4, LIG1

Caption: HSPs and double strand break repair. Double strand breaks (DSB) are repaired by two major mechanisms: homologous recombination repair (HR) and non-homologous end joining (NHEJ). HR operates after replication, when a second identical DNA copy is available. The pathway begins with the recruitment of the MRN complex (MRE11-NBS1-RAD50) to the DSB. ATM, ATR, and the MRN complex act as damage sensors. MRE11 has DNA exonuclease and DNA unwinding activity. RAD50 contains motifs for nucleotide binding. BRCA1 interacts with p53, BRCA2, RAD51, MRN complex, p21, and cyclin B to form multisubunit complexes. hSNM1B/Apollo is a DNA 5′ exonuclease with a preference for single-stranded substrates. The resection of 5′ DNA on either side of the DSB is accomplished by a BRCA1-dependent process, resulting in the exposure of two regions of single-stranded DNA (ssDNA). BRCA2 localizes the DNA recombinase RAD51 to the exposed ssDNA regions. RAD51 forms a nucleoprotein filament that can invade the DNA double helix and pair with undamaged homologous sequences. DNA polymerases δ/ε use the homologous DNA sequence as a template and synthesize new DNA. After DNA synthesis occurs, recombination between chromatids can be resolved by endonucleases and the nicks sealed by DNA ligase 1. Meanwhile, the NHEJ system ligates two broken ends without a sequence homology and when DSB is affecting a short region (1 to 6 bp). The first step consists in the DNA binding of the Ku70/Ku80 heterodimer, protecting the DNA from exonuclease digestion. The Ku heterodimer then binds to the catalytic subunit of DNA-PK (DNA-dependent protein kinase), activating the enzyme, and Artemis stabilizes the ends. After juxtaposition of the two DNA ends, DNA-PK autophophorylates and DNA ligation is performed by the DNA ligase 4 (LIG4)-XRCC4. When end processing is required, DNA polymerase μ (Pol μ) and DNA polymerase λ (Pol λ) can fill in 5′-single-strand extensions, which are sealed by the LIG4-XRCC4 complex. The participation of HSPs is indicated with dotted lines
